Gene cluster studied by experiment.
Organism: Phocaeicola dorei DSM 17855
Genome: NZ_DS995531.1, 353357-368726
Loci: BACDOR_RS18975-BACDOR_RS18935 (BACDOR_00577-BACDOR_00585)
Evidence: thin layer chromatography, liquid chromatography and mass spectrometry, qPCR, clone and expression
PMID: 34339781

Genes in order:

BACDOR_RS18975, 1-3924 (-): transcription factor, HTH_AraC,HTH_AraC,HTH_AraC,DBD-SUPERFAMILY + 0036286,DBD-SUPERFAMILY + 0035607,DBD-SUPERFAMILY + 0035607
BACDOR_RS18965, 4237-5433 (+): CAZyme, GH5_7
BACDOR_RS18960, 5505-6734 (+): CAZyme, CE7
BACDOR_RS18955, 6769-10020 (+): transporter, TC 1.B.14.6.1
BACDOR_RS18950, 10066-11850 (+): transporter, TC 8.A.46.1.6
BACDOR_RS18945, 11896-13068 (+): glycan-binding surface protein
BACDOR_RS18940, 13072-14172 (+): CAZyme, GH26
BACDOR_RS18935, 14198-15370 (+): CAZyme, GH130_1

Name of this entry: beta-mannan degradation locus of Phocaeicola dorei DSM 17855 (PUL0662).